TCEANC
Organism: Homo sapiens
Identifier: Q8N8B7
Protein name: Transcription elongation factor A N-terminal and central domain-containing protein

Regulation collected from pathway and interaction resources:
- Binding partners, no direction known: APP [HINT, InnateDB; PMID 21244100, 21832049]; CCDC85B [InnateDB, SPIKE; PMID 16189514]; IKBKG [InnateDB, Lit-BM-17; PMID 20098747]; TRAF2 [HuRI, SPIKE; PMID 16189514]

Intercellular roles and location: intracellular